Hexose metabolism in Brugia malayi (Filarial nematode worm)

Class: Carbohydrate metabolism

Member: Hexokinase, gene Bm4678, UniProt A0A0K0JFP3, EC 2.7.1.1
  a D-hexose + ATP => a D-hexose 6-phosphate + ADP + H(+) [RHEA:22740] PMID:18499511
  D-mannose + ATP => D-mannose 6-phosphate + ADP + H(+) [RHEA:11028] PMID:18499511
  D-fructose + ATP => D-fructose 6-phosphate + ADP + H(+) [RHEA:16125] PMID:18499511
  D-glucose + ATP => D-glucose 6-phosphate + ADP + H(+) [RHEA:17825] PMID:18499511
  Regulation: Activated by glucose-6-phosphate. Inhibited by N-acetylglucosamine, glucosamine, mannoheptulose and ADP.
  Evidence for the pathway: experimental (PMID:18499511)
